EC 2.1.1.299: protein N-terminal monomethyltransferase (BRENDA)
Reaction: S-adenosyl-L-methionine + N-terminal-(A,P,S)PK-[protein] = S-adenosyl-L-homocysteine + N-terminal-N-methyl-N-(A,P,S)PK-[protein]
Class: Transferases > Transferring one-carbon groups > Methyltransferases
Synonyms: METTL11B, N-terminal monomethylase, NRMT2

Petkowski, J.J.; Bonsignore, L.A.; Tooley, J.G.; Wilkey, D.W.; Merchant, M.L.; Macara, I.G.; Schaner Tooley, C.E. NRMT2 is an N-terminal monomethylase that primes for its homologue NRMT1 (2013), Biochem. J., 456, 453-462.
Organisms: Homo sapiens, Mus musculus
Protein: NTMT2 (Q5VVY1) [Homo sapiens]
Natural substrates and products: S-adenosyl-L-methionine + N-terminal-Ala-Pro-Lys-[protein] -> S-adenosyl-L-homocysteine + N-terminal-N-methyl-N-Ala-Pro-Lys-[protein] (the enzyme methylates the N-terminus of target proteins containing the N-terminal motif [Ala/Pro/Ser]-Pro-Lys after the initiator L-methionine is cleaved. In contrast to EC 2.1.1.244, protein N-terminal methyltransferase, the protein only adds one methyl group to the N-terminal) [Mus musculus, Homo sapiens]; S-adenosyl-L-methionine + N-terminal-Pro-Pro-Lys-[protein] -> S-adenosyl-L-homocysteine + N-terminal-N-methyl-Pro-Pro-Lys-[protein] (the enzyme methylates the N-terminus of target proteins containing the N-terminal motif [Ala/Pro/Ser]-Pro-Lys after the initiator L-methionine is cleaved. In contrast to EC 2.1.1.244, protein N-terminal methyltransferase, the protein only adds one methyl group to the N-terminal) [Mus musculus, Homo sapiens]; S-adenosyl-L-methionine + N-terminal-Ser-Pro-Lys-[protein] -> S-adenosyl-L-homocysteine + N-terminal-N-methyl-Ser-Pro-Lys-[protein] (the enzyme methylates the N-terminus of target proteins containing the N-terminal motif [Ala/Pro/Ser]-Pro-Lys after the initiator L-methionine is cleaved. In contrast to EC 2.1.1.244, protein N-terminal methyltransferase, the protein only adds one methyl group to the N-terminal) [Mus musculus, Homo sapiens]
Localisation: nucleus (when expressed in HeLa cells the enzyme is enriched in the nuclear compartment) [Mus musculus, Homo sapiens]
Source tissue: liver (NRMT2 mRNA is enriched in the liver and in the skeletal muscle. Expressed at fairly low levels in all tissues examined) [Mus musculus]; skeletal muscle (NRMT2 mRNA is enriched in the liver and in the skeletal muscle. Expressed at fairly low levels in all tissues examined) [Mus musculus]
Temperature optimum: 30 °C (assay at) [Homo sapiens]
Cloning: expressio in HeLa cells [Mus musculus]
Names used: METTL11B [Mus musculus, Homo sapiens]; N-terminal monomethylase [Mus musculus, Homo sapiens]; NRMT2 [Mus musculus, Homo sapiens]

Huang, R. Chemical biology of protein N-terminal methyltransferases (2019), ChemBioChem, 20, 976-984 .
Organisms: Homo sapiens
Protein: NTMT2 (Q5VVY1)
Natural substrates and products: N-terminal L-alanyl-L-prolyl-L-lysyl-[protein] + 3 S-adenosyl-L-methionine -> N-terminal N,N,N-trimethyl-L-alanyl-L-prolyl-L-lysyl-[protein] + 3 S-adenosyl-L-homocysteine
Substrates and products: the substrate recognition motif is X-P-K/R. Although NTMT2 is proposed to be a monomethylase, it can also fully methylate both GPKRIA and PPKRIA peptides, but to a low level. NTMT2 is able to methylate hexamer peptides
Cofactors: S-adenosyl-L-methionine
Function: malfunction (the N209I endometrial and P211S lung cancer mutants decrease the trimethylation level of RCC1, whereas the Q144H lung cancer mutant increases the trimethylation level of RCC1 with minimal levels of mono- and dimethylated RCC1. For NTMT2, the V224L breast cancer mutant shows marginal methylation activity for methylation states. Those data infer that methylation levels may play different roles in different cancers); metabolism (protein alpha-N-terminal methylation is catalyzed by prokaryotic and eukaryotic protein N-terminal methyltransferases. The prevalent occurrence of this methylation in ribosomes, myosin, and histones implies its function in protein-protein interactions. Functions of methylated glycine, alanine, and serine, overview); substrate recognition and catalytic mechanisms, overview
Localisation: ribosome
Source tissue: heart; NTMT2 is predominantly expressed in heart and skeletal muscle tissues; skeletal muscle
Crystal structure: crystal structures with PDB IDs 5UBB and 6DUB
Names used: METTL11B; NRMT2; NTMT2

Dong, C.; Dong, G.; Li, L.; Zhu, L.; Tempel, W.; Liu, Y.; Huang, R.; Min, J. An asparagine/glycine switch governs product specificity of human N-terminal methyltransferase NTMT2 (2018), Commun. Biol., 1, 183 .
Organisms: Homo sapiens
Protein: NTMT2 (Q5VVY1)
Substrates and products: 2 S-adenosyl-L-methionine + PPKRIA -> 2 S-adenosyl-L-homocysteine + ? (mono- and dimethylation by NTMT2); 3 S-adenosyl-L-methionine + GPKRIA -> 3 S-adenosyl-L-homocysteine + ? (mono-, di-, and trimethylation by NTMT2); NTMT2 is a mono-methyltransferase, substrate specificity, overview. But NTMT2 is also able to di-/tri-methylate the GPKRIA peptide and di-methylate the PPKRIA peptide, otherwise it is predominantly a mono-methyltransferase. The residue N89 of NTMT2 serves as a gatekeeper residue that regulates the binding of unmethylated versus mono-methylated substrate peptide.The substrate peptide is deeply inserted into the binding pocket through hydrophilic and hydrophobic interactions, and the alpha-amine of the first residue (S1) points towards the sulfur atom of SAH. In the NTMT2 complex, S1 fits snugly into the channel, where the main-chain O atom is anchored by N223 in NTMT2 (N168 in NTMT1, EC 2.1.1.244) through hydrogen bonding. No activity with peptides TPKRIA, VPKRIA, IPKRIA, DPKRIA, EPKRIA, NPKRIA, and QPKRIA; S-adenosyl-L-methionine + APKRIA -> S-adenosyl-L-homocysteine + ? (monomethylation by NTMT2); S-adenosyl-L-methionine + CPKRIA -> S-adenosyl-L-homocysteine + ? (monomethylation by NTMT2); S-adenosyl-L-methionine + FPKRIA -> S-adenosyl-L-homocysteine + ? (monomethylation by NTMT2); S-adenosyl-L-methionine + HPKRIA -> S-adenosyl-L-homocysteine + ? (monomethylation by NTMT2); S-adenosyl-L-methionine + KPKRIA -> S-adenosyl-L-homocysteine + ? (monomethylation by NTMT2, very low activity); S-adenosyl-L-methionine + LPKRIA -> S-adenosyl-L-homocysteine + ? (monomethylation by NTMT2, very low activity); S-adenosyl-L-methionine + MPKRIA -> S-adenosyl-L-homocysteine + ? (monomethylation by NTMT2); S-adenosyl-L-methionine + RCC1 -> S-adenosyl-L-homocysteine + ?; S-adenosyl-L-methionine + RPKRIA -> S-adenosyl-L-homocysteine + ? (monomethylation by NTMT2); S-adenosyl-L-methionine + SPKRIA -> S-adenosyl-L-homocysteine + ? (binding structure of SAM/SAH and of the substrate peptide, overview. SPKRIA peptide is derived from N-terminus of RCC1 protein. NTMT2, unlike NTMT1 (EC 2.1.1.244), fails to di-/tri-methylate SPKRIA); S-adenosyl-L-methionine + WPKRIA -> S-adenosyl-L-homocysteine + ? (monomethylation by NTMT2); S-adenosyl-L-methionine + YPKRIA -> S-adenosyl-L-homocysteine + ? (monomethylation by NTMT2)
Cofactors: S-adenosyl-L-methionine (dependent on, binding structure of SAM/SAH, overview)
Function: evolution (structural comparison of isozymes NTMT1 and NTMT2, structural alignment of NTMT1 (PDB ID 5E1B) and NTMT2, overview. NTMT1 and NTMT2 employ a similar substrate recognition mode. NTMT2 is a SAM-dependent class I methyltransferase); substrate and ligand binding structures of NTMT1 (EC 2.1.1.244) and NTMT2, and proposed catalytic mechanism of NTMT2, overview; physiological function (protein methylation participates in regulation of a broad spectrum of cellular processes. Besides the extensively studied protein lysine/arginine methylation, the addition of a methyl group at the free alpha-N-termini of proteins represents a unique mode of post-translational modification)
Variants: N223A (site-directed mutagenesis, inactive mutant); N89G (site-directed mutagenesis, the mutant shows profoundly altered catalytic activities and product specificities)
Subunits: based on the folding pattern, NTMT2 is a SAM-dependent class I methyltransferase, which consists of a central seven-stranded beta-sheet (beta1-beta5 and beta8-beta9), flanked by three alpha-helices (alpha3-alpha5) and two alpha-helices (alpha6-alpha7) on each side, respectively. In addition, NTMT2 contains two auxiliary regions: an N-terminal alpha-lid (nu1, alpha1-alpha2), and a beta-lid (beta6-beta7) inserted between beta5 and alpha8. These two lids cover the core domain that contributes to the substrate recognition
Crystal structure: purified recombinant NTMT2 in binary complex with S-adenosyl-L-methionine and in ternary complex with S-adenosyl-L-homocysteine and unmethylated substrate peptide SPKRIA, X-ray diffraction structure determination and analysis at 1.20-2.0 A resolution. A methylated alpha-amino group in the N-terminus of the peptide is traced in the crystal structure
Names used: alpha-N-terminal methyltransferase 2; N-terminal methyltransferase; NTMT2

Faughn, J.D.; Dean, W.L.; Schaner Tooley, C.E. The N-terminal methyltransferase homologs NRMT1 and NRMT2 exhibit novel regulation of activity through heterotrimer formation (2018), Protein Sci., 27, 1585-1599 .
Organisms: Homo sapiens
Protein: NTMT2 (Q5VVY1)
Natural substrates and products: S-adenosyl-L-methionine + N-terminal-(A,P,S)PK-[protein] -> S-adenosyl-L-homocysteine + N-terminal-N-methyl-N-(A,P,S)PK-[protein]
Substrates and products: NRMT2 exhibits monomethylase activity in vitro. Isozymes NRMT1 and NRMT2 can interact both in vitro and in vivo, modeling of NRMT1 and NRMT2 interactions. No activity with the MYL9 peptide SSKRAKAKTTKKRP; S-adenosyl-L-methionine + SPKRIAKRRSPPADA -> ? (substrate peptide consisting of the first 15 amino acids of RCC1)
Cofactors: S-adenosyl-L-methionine
KM: 0.0556 mM for SPKRIAKRRSPPADA (recombinant NRMT2, pH and temperature not specified in the publication)
Function: evolution (the enzyme belongs to the methyltransferase like (METTL) family of class I methyltransferases containing seven-beta-strand methyltransferase motifs and Rossman folds for binding SAM. The N-terminal methyltransferase homologs NRMT1 (N-terminal RCC1 methyltransferase 1) and NRMT2 (N-terminal RCC1 methyltransferase 2), which following cleavage of the initiating methionine, methylate the alpha-amine of the first N-terminal residue of their substrates. NRMT1 and NRMT2 are 50% identical and 75% similar and share an N-terminal X-P-K consensus sequence. Although structurally similar, they differ in their catalytic activities); analysis of crystal structures of NRMT1 and NRMT2 (PDB IDs 2EX4 and 5UBB, determined to 1.75 and 2.0 A, respectively), homology modeling. Modeling of NRMT1 and NRMT2 heterotrimer, interaction analysis, overview; physiological function (isozyme NRMT2 expression activates isozyme NRMT1 activity, not through priming, but by increasing its stability and substrate affinity. NRMT2 overexpression cannot rescue NRMT1 knockout phenotypes)
Localisation: nucleus
Source tissue: colorectal cancer cell; HCT-116 cell; NRMT2 is a monomethylase expressed at low levels in a tissue-specific manner
Variants: co-expression of NRMT2 with NRMT1 increases the trimethylation rate of NRMT1. Generation of truncation constructs of NRMT2; V224L (site-directed mutagenesis, inactive mutant)
Subunits: monomer (1 * 35700, recombinant isozyme NRMT2, SDS-PAGE and analytical ultracentrifugation); enzyme NRMT1 primarily exists as a monomer. Isozymes NRMT1 and NRMT2, when co-expressed, form a heterotrimer, interaction analysis, overview
Molecular weight: 35700 Da (monomeric recombinant enzyme, analytical ultracentrifugation); 52600 Da (dimeric recombinant enzyme, analytical ultracentrifugation)
Crystal structure: analysis of crystal structures of NRMT1 and NRMT2 (PDB IDs 2EX4 and 5UBB, determined to 1.75 and 2.0 A, respectively), homology modeling
Cloning: gene NTMT2, recombinant expression of His-tagged NRMT2 in Escherichia coli and of wild-type and mutant FLAG-tagged NRMT2s in HEK-293 cells, recombinant expression of GFP-tagged enzyme in HCT-116 cells
Purification: recombinant His-tagged NRMT2 from Escherichia coli
Names used: alpha N-terminal protein methyltransferase 1B (UniProt); METTL11B (gene name, UniProt); N-terminal RCC1 methyltransferase 2; NRMT2

Conner, M.M.; Schaner Tooley, C.E. Three's a crowd - why did three N-terminal methyltransferases evolve for one job? (2023), J. Cell Sci., 136, jcs260424.
Organisms: Homo sapiens
Protein: NTMT2 (Q5VVY1)
Function: malfunction (the enzyme is highly mutated in many different cancer types); physiological function (the METTL11A dimer can bind the enzyme monomer, which increases the half-life and methylation activity of METTL11A against non-canonical substrates. The enzyme plays the role of a non-catalytic stabilizing protein for METTL11A)
Expression: up-regulated (enzyme mRNA is upregulated during myogenic and also osteoblastogenic and osteocytic differentiation)
Localisation: nucleus
Source tissue: heart (high expression); skeletal muscle (high expression); testis (high expression)
Subunits: monomer
Application: medicine (high enzyme expression correlates with worse prognosis in colon cancer)
Names used: METTL11B; Nalpha-methyltransferase; NRMT2; NTMT2

Chen, D.; Dong, C.; Dong, G.; Srinivasan, K.; Min, J.; Noinaj, N.; Huang, R. Probing the plasticity in the active site of protein N-terminal methyltransferase 1 using bisubstrate analogues (2020), J. Med. Chem., 63, 8419-8431.
Organisms: Homo sapiens
Protein: NTMT2 (Q5VVY1)
Inhibitors (-): not inhibited by bisubstrates composed of (2S)-2-amino-4-({[(2R,3S,4R,5R)-5-(6-amino-9H-purin-9-yl)-3,4-dihydroxyoxolan-2-yl]methyl}amino)butanoic acid and the peptide GPKRIA linked by a 4-C, 3-C, 4-C or 5-C atom linker
Names used: NTMT2; protein N-terminal methyltransferase 2

Hoernstein, S.N.W.; Schlosser, A.; Fiedler, K.; van Gessel, N.; Igloi, G.L.; Lang, D.; Reski, R. A snapshot of the Physcomitrella N-terminome reveals N-terminal methylation of organellar proteins (2024), Plant Cell Rep., 43, 250.
Organisms: Physcomitrium patens
Natural substrates and products: the enzyme is responsible for the monomethylation of protein N-termini
Cofactors: S-adenosyl-L-methionine
Localisation: cytosol; mitochondrion; plastid
Source tissue: the enzyme is expressed in all major tissues at moderate levels
Names used: N-terminal protein methyltransferase 1; Ntm1